# fatty acid-binding protein 7, brain
KEGG ortholog K08756
Symbol: FABP7

## Pathways
  PPAR signaling pathway (map03320)

## Genes in model organisms
  Homo sapiens (human): FABP7
  Mus musculus (house mouse): Fabp7
  Rattus norvegicus (rat): Fabp7
  Danio rerio (zebrafish): fabp7b, fabp7a

## References
  Storch J and Thumser AE. Tissue-specific functions in the fatty acid-binding protein family. J Biol Chem 285:32679-83 (2010) doi:10.1074/jbc.R110.135210
  Schoentgen F et al. Fatty-acid-binding protein from bovine brain. Amino acid sequence and some properties. Eur J Biochem 185:35-40 (1989) PMID:2806261
